Ibuprofen
Danio rerio, Comparative Toxicogenomics Database, MeSH D007052

Effects on cell and tissue processes:
- Ibuprofen inhibits the reaction [O,O-diethyl O-3,5,6-trichloro-2-pyridyl phosphate results in increased head development], in Head (PMID 27655295)
